Pathway figure: Schematic representation of the major parasite–macrophage interactions mediated by surface glycans in Leishmania
Paper: Overview of the role of kinetoplastid surface carbohydrates in infection and host cell invasion: prospects for therapeutic intervention. Maria Valente, et al. Parasitology. 2019 Dec;146(14):1743-1754. PMC6939169, F3
Possible Homo sapiens genes, matched automatically to the figure's text: SLA, TNF, PRKCA, PRKCE, PRKCG, PRKCH, PRKCQ, PRKCB, PRKCD, PRKCI, PRKCZ, PRKD3

Caption: Schematic representation of the major parasite–macrophage interactions mediated by surface glycans in Leishmania. The major glycoconjugates involved in the parasite–macrophage interplay are indicated: PPG, GPI-anchored LPG GIPLs and the metalloprotease GP63. After infection, promastigote LPG triggers TLR signalling and interferes with pro-inflammatory and signalling pathways. Once inside the macrophage, LPG delays the fusion of the parasitophorous vacuole with lysosomes and inhibits protein kinase C and therefore, the production of cytokines and the oxidative and nitrosative stress response. Likewise, mannose-terminating GIPLs interact with mannose receptors on the macrophage surface and inhibit PKC activity. sPPGs impair important macrophage functions such as the release of TNF-α. Finally, GP63 is an important virulence factor which, among other functions, promotes Leishmania internalization and facilitates escape from lysis by the complement pathway.
